Published model iTL885: Transport
Organism: an organism that the file does not name
260 reactions and 228 genes.
The model file names no subsystems; reactions are grouped by the subsystem or pathway that their identifiers have in BiGG, VMH, KEGG or MetaCyc, so a group may be only a fragment of its pathway.

reaction | equation | compartment | EC | gene rule | PMID
SS0801 | ADP [mitochondria] + 4 H [cytoplasm] + PI [mitochondria] => ATP [mitochondria] + H2O [mitochondria] + 4 H [mitochondria] | several | - | (PICST_69779 and PICST_77492 and PICST_91482 and PICST_86570 and PICST_81978 and PICST_78422 and PICST_79036 and PICST_30875 and PICST_32314 and PICST_81568 and PICST_65041) or (PICST_71868 and PICST_35827 and PICST_58102 and PICST_75615 and PICST_48891 and PICST_60924 and PICST_69588 and PICST_87235 and PICST_86847 and PICST_52299 and PICST_67737 and PICST_80851 and PICST_61950 and PICST_66160) | -
SS0803 | ATP [cytoplasm] + H2O [cytoplasm] + H [cytoplasm] => ADP [cytoplasm] + H [extracellular] + PI [cytoplasm] | several | - | PICST_87366 | -
SS0811 | ATP [cytoplasm] + H2O [cytoplasm] + H [cytoplasm] + K [extracellular] => ADP [cytoplasm] + H [extracellular] + K [cytoplasm] + PI [cytoplasm] | several | - | PICST_60178 | -
SS0832 | CIT [cytoplasm] + ICIT [mitochondria] <=> CIT [mitochondria] + ICIT [cytoplasm] | several | - | PICST_29031 | -
SS0850 | CIT [cytoplasm] + MAL [mitochondria] <=> CIT [mitochondria] + MAL [cytoplasm] | several | - | PICST_29031 | -
SS0851 | CIT [cytoplasm] + PEP [mitochondria] <=> CIT [mitochondria] + PEP [cytoplasm] | several | - | PICST_29031 | -
SS1080 | H [cytoplasm] + PEP [cytoplasm] <=> H [extracellular] + PEP [extracellular] | several | - | - | -
SS0856 | MAL [cytoplasm] + SUCC [mitochondria] <=> MAL [mitochondria] + SUCC [cytoplasm] | several | - | PICST_78946 | -
SS0883 | MAL [cytoplasm] + PI [mitochondria] <=> MAL [mitochondria] + PI [cytoplasm] | several | - | PICST_78946 | -
SS0896 | FUM [cytoplasm] + SUCC [cytoplasm] <=> FUM [mitochondria] + SUCC [mitochondria] | several | - | PICST_60344 | -
SS0897 | PI [mitochondria] + SUCC [cytoplasm] <=> PI [cytoplasm] + SUCC [mitochondria] | several | - | PICST_78946 | -
SS1047 | H [cytoplasm] + SUCC [cytoplasm] <=> H [extracellular] + SUCC [extracellular] | several | - | - | -
SS1015 | H [cytoplasm] + MAL [cytoplasm] <=> H [extracellular] + MAL [extracellular] | several | - | - | -
SS0833 | AKP [cytoplasm] <=> AKP [mitochondria] | several | - | - | -
SS0834 | OBUT [cytoplasm] <=> OBUT [mitochondria] | several | - | - | -
SS0835 | 4HPP [cytoplasm] + H [cytoplasm] <=> 4HPP [mitochondria] + H [mitochondria] | several | - | - | -
SS0836 | IPPMAL [cytoplasm] <=> IPPMAL [mitochondria] | several | - | - | -
SS0837 | OICAP [cytoplasm] <=> OICAP [mitochondria] | several | - | - | -
SS0838 | OMVAL [mitochondria] => OMVAL [cytoplasm] | several | - | - | -
SS0839 | 3MOP [cytoplasm] <=> 3MOP [mitochondria] | several | - | - | -
SS0840 | HPRO [cytoplasm] <=> HPRO [mitochondria] | several | - | - | -
SS0842 | ACTAC [cytoplasm] <=> ACTAC [mitochondria] | several | - | - | -
SS0843 | ACAL [cytoplasm] <=> ACAL [mitochondria] | several | - | - | -
SS0844 | ACP [cytoplasm] <=> ACP [mitochondria] | several | - | - | -
SS0846 | SAH [cytoplasm] <=> SAH [mitochondria] | several | - | - | -
SS0847 | ALA [mitochondria] => ALA [cytoplasm] | several | - | - | -
SS0943 | ALA [cytoplasm] + H [cytoplasm] => ALA [extracellular] + H [extracellular] | several | - | PICST_32180 or PICST_68755 or PICST_11039 or PICST_78721 or PICST_37009 or PICST_41966 or PICST_67826 or PICST_39044 or PICST_44246 or PICST_51094 or PICST_82860 or PICST_52358 or PICST_28502 | - Closed in the default model.
SS0849 | ADP [cytoplasm] + ATP [mitochondria] + H [cytoplasm] => ADP [mitochondria] + ATP [cytoplasm] + H [mitochondria] | several | - | PICST_45104 or PICST_85436 or PICST_54260 or PICST_31296 | -
SS0852 | CO2 [cytoplasm] <=> CO2 [mitochondria] | several | - | - | -
SS0853 | COA [cytoplasm] => COA [mitochondria] | several | - | - | -
SS0854 | CMP [mitochondria] + CTP [cytoplasm] + 2 H [cytoplasm] => CMP [cytoplasm] + CTP [mitochondria] + 2 H [mitochondria] | several | - | PICST_83067 | -
SS0855 | DHAP [mitochondria] => DHAP [cytoplasm] | several | - | - | -
SS0857 | DLAC [cytoplasm] + H [cytoplasm] <=> DLAC [mitochondria] + H [mitochondria] | several | - | - | -
SS0858 | C100ACP [mitochondria] => C100ACP [cytoplasm] | several | - | - | -
SS0859 | C120ACP [mitochondria] => C120ACP [cytoplasm] | several | - | - | -
SS0860 | C140ACP [mitochondria] => C140ACP [cytoplasm] | several | - | - | -
SS0861 | C160ACP [mitochondria] => C160ACP [cytoplasm] | several | - | - | -
SS0862 | C161ACP [mitochondria] => C161ACP [cytoplasm] | several | - | - | -
SS0863 | C170ACP [mitochondria] => C170ACP [cytoplasm] | several | - | - | -
SS0864 | C171ACP [mitochondria] => C171ACP [cytoplasm] | several | - | - | -
SS0865 | C180ACP [mitochondria] => C180ACP [cytoplasm] | several | - | - | -
SS0866 | C181ACP [mitochondria] => C181ACP [cytoplasm] | several | - | - | -
SS0867 | C182ACP [mitochondria] => C182ACP [cytoplasm] | several | - | - | -
SS0868 | C183ACP [mitochondria] => C183ACP [cytoplasm] | several | - | - | -
SS0869 | C200ACP [mitochondria] => C200ACP [cytoplasm] | several | - | - | -
SS0870 | C205ACP [mitochondria] => C205ACP [cytoplasm] | several | - | - | -
SS0871 | C220ACP [mitochondria] => C220ACP [cytoplasm] | several | - | - | -
SS0872 | C240ACP [mitochondria] => C240ACP [cytoplasm] | several | - | - | -
SS0873 | C260ACP [mitochondria] => C260ACP [cytoplasm] | several | - | - | -
SS0874 | C80ACP [mitochondria] => C80ACP [cytoplasm] | several | - | - | -
SS0877 | FPP [cytoplasm] <=> FPP [mitochondria] | several | - | - | -
SS0880 | H2O [cytoplasm] <=> H2O [mitochondria] | several | - | - | -
SS0881 | ILE [mitochondria] => ILE [cytoplasm] | several | - | - | -
SS1004 | H [cytoplasm] + ILE [cytoplasm] <=> H [extracellular] + ILE [extracellular] | several | - | PICST_32180 or PICST_68755 or PICST_11039 or PICST_78721 or PICST_37009 or PICST_41966 or PICST_67826 or PICST_52358 or PICST_28502 | -
SS0882 | H [cytoplasm] + LLAC [cytoplasm] <=> H [mitochondria] + LLAC [mitochondria] | several | - | - | -
SS0884 | NH3 [cytoplasm] <=> NH3 [mitochondria] | several | - | - | -
SS0885 | O2 [cytoplasm] <=> O2 [mitochondria] | several | - | - | -
SS0886 | H [cytoplasm] + OAA [cytoplasm] <=> H [mitochondria] + OAA [mitochondria] | several | - | PICST_41834 | -
SS0887 | H [cytoplasm] + ORN [mitochondria] <=> H [mitochondria] + ORN [cytoplasm] | several | - | PICST_35397 or PICST_39433 | -
SS1027 | H [cytoplasm] + ORN [cytoplasm] <=> H [extracellular] + ORN [extracellular] | several | - | PICST_32180 or PICST_68755 or PICST_11039 or PICST_78721 or PICST_37009 or PICST_41966 or PICST_67826 or PICST_52358 or PICST_28502 | -
SS0888 | PANT [cytoplasm] <=> PANT [mitochondria] | several | - | - | -
SS0889 | PA [cytoplasm] <=> PA [mitochondria] | several | - | - | -
SS0890 | PE [cytoplasm] <=> PE [mitochondria] | several | - | - | -
SS0891 | PPCOA [cytoplasm] <=> PPCOA [mitochondria] | several | - | - | -
SS0893 | PS [cytoplasm] <=> PS [mitochondria] | several | - | - | -
SS0895 | H [cytoplasm] + SER [cytoplasm] <=> H [mitochondria] + SER [mitochondria] | several | - | - | -
SS0898 | H [cytoplasm] + THR [cytoplasm] <=> H [mitochondria] + THR [mitochondria] | several | - | - | -
SS0899 | H [cytoplasm] + TYR [cytoplasm] <=> H [mitochondria] + TYR [mitochondria] | several | - | - | -
SS0900 | H [cytoplasm] + VAL [cytoplasm] <=> H [mitochondria] + VAL [mitochondria] | several | - | - | -
SS0901 | IVCOA [mitochondria] <=> IVCOA [cytoplasm] | several | - | - | -
SS0902 | OAP [mitochondria] => OAP [cytoplasm] | several | - | - | -
SS0903 | LEU [cytoplasm] <=> LEU [mitochondria] | several | - | - | -
SS0904 | ETH [cytoplasm] <=> ETH [mitochondria] | several | - | - | -
SS0906 | GABA [cytoplasm] <=> GABA [mitochondria] | several | - | - | -
SS0907 | FAD [cytoplasm] + FMN [mitochondria] => FAD [mitochondria] + FMN [cytoplasm] | several | - | PICST_57133 | -
SS0908 | FOR [cytoplasm] <=> FOR [mitochondria] | several | - | PICST_47526 | -
SS0909 | IBCOA [mitochondria] <=> IBCOA [cytoplasm] | several | - | - | -
SS0910 | HIBUT [mitochondria] <=> HIBUT [cytoplasm] | several | - | - | -
SS0912 | PPHG [cytoplasm] <=> PPHG [mitochondria] | several | - | - | -
SS0916 | C60ACP [mitochondria] => C60ACP [cytoplasm] | several | - | - | -
SS0917 | OBUT [cytoplasm] <=> OBUT [extracellular] | several | - | - | -
SS0918 | 2PG [extracellular] + H [extracellular] <=> 2PG [cytoplasm] + H [cytoplasm] | several | - | - | -
SS0919 | IPPMAL [cytoplasm] <=> IPPMAL [extracellular] | several | - | - | -
SS0920 | 3MOP [cytoplasm] <=> 3MOP [extracellular] | several | - | - | -
SS0921 | 3PG [cytoplasm] + H [cytoplasm] <=> 3PG [extracellular] + H [extracellular] | several | - | - | -
SS0922 | PABA [cytoplasm] <=> PABA [extracellular] | several | - | - | -
SS0923 | HPRO [cytoplasm] <=> HPRO [extracellular] | several | - | - | -
SS0924 | ALAV [extracellular] + H [extracellular] => ALAV [cytoplasm] + H [cytoplasm] | several | - | - | -
SS0841 | ALAV [cytoplasm] <=> ALAV [mitochondria] | several | - | - | -
SS0925 | D6PGC [cytoplasm] + H [cytoplasm] <=> D6PGC [extracellular] + H [extracellular] | several | - | - | -
SS0926 | AONA [cytoplasm] + H [cytoplasm] <=> AONA [extracellular] + H [extracellular] | several | - | - | -
SS0927 | GABA [cytoplasm] + H [cytoplasm] <=> GABA [extracellular] + H [extracellular] | several | - | PICST_39042 or PICST_64090 | -
SS0928 | ACTAC [cytoplasm] <=> ACTAC [extracellular] | several | - | - | -
SS0929 | ACAL [cytoplasm] <=> ACAL [extracellular] | several | - | - | -
SS0930 | AC [extracellular] + H [extracellular] <=> AC [cytoplasm] + H [cytoplasm] | several | - | PICST_31420 | -
SS0845 | AC [cytoplasm] <=> AC [mitochondria] | several | - | - | -
SS0931 | AD [extracellular] + H [extracellular] => AD [cytoplasm] + H [cytoplasm] | several | - | PICST_31020 or PICST_76929 | -
SS0932 | GN [extracellular] + H [extracellular] <=> GN [cytoplasm] + H [cytoplasm] | several | - | PICST_31020 or PICST_76929 | -
SS0933 | ADN [extracellular] + H [extracellular] => ADN [cytoplasm] + H [cytoplasm] | several | - | - | -
SS0934 | AKG [cytoplasm] + H [cytoplasm] <=> AKG [extracellular] + H [extracellular] | several | - | - | -
SS0935 | DALA [cytoplasm] <=> DALA [extracellular] | several | - | - | -
SS0936 | ATN [cytoplasm] <=> ATN [extracellular] | several | - | PICST_33930 or PICST_62778 or PICST_34542 or PICST_34027 or PICST_29740 or PICST_65827 or PICST_31639 or PICST_31034 or PICST_48474 or PICST_30685 or PICST_42384 or PICST_72069 or PICST_33169 or PICST_46242 or PICST_33997 | -
SS0937 | H [extracellular] + SAM [extracellular] => H [cytoplasm] + SAM [cytoplasm] | several | - | - | -
SS0938 | AMP [cytoplasm] + H [cytoplasm] <=> AMP [extracellular] + H [extracellular] | several | - | - | -
SS0939 | ARAB [cytoplasm] <=> ARAB [extracellular] | several | - | PICST_87108 | -
SS0940 | AOL [cytoplasm] <=> AOL [extracellular] | several | - | - | -
SS0941 | LAOL [cytoplasm] <=> LAOL [extracellular] | several | - | - | -
SS0942 | LARAB [cytoplasm] <=> LARAB [extracellular] | several | - | PICST_87108 | -
SS0944 | ARG [cytoplasm] + H [cytoplasm] <=> ARG [extracellular] + H [extracellular] | several | - | PICST_84246 or PICST_30939 or PICST_32180 or PICST_68755 or PICST_11039 or PICST_78721 or PICST_37009 or PICST_41966 or PICST_67826 or PICST_39044 or PICST_44246 or PICST_51094 or PICST_82860 or PICST_52358 or PICST_28502 | -
SS0945 | ASN [cytoplasm] + H [cytoplasm] <=> ASN [extracellular] + H [extracellular] | several | - | PICST_32180 or PICST_68755 or PICST_11039 or PICST_78721 or PICST_37009 or PICST_41966 or PICST_67826 or PICST_39044 or PICST_44246 or PICST_51094 or PICST_82860 or PICST_52358 or PICST_28502 | -
SS0947 | BT [extracellular] + H [extracellular] => BT [cytoplasm] + H [cytoplasm] | several | - | PICST_52466 | -
SS0948 | ATP [cytoplasm] + CGLY [extracellular] + H2O [cytoplasm] => ADP [cytoplasm] + CGLY [cytoplasm] + H [cytoplasm] + PI [cytoplasm] | several | - | PICST_36233 or PICST_66905 or PICST_70645 | -
SS0949 | METL [cytoplasm] <=> METL [extracellular] | several | - | - | -
SS0950 | CHO [extracellular] => CHO [cytoplasm] | several | - | PICST_41725 or PICST_41155 | -
SS0951 | CITR [cytoplasm] <=> CITR [extracellular] | several | - | - | -
SS0952 | CIT [cytoplasm] + H [cytoplasm] <=> CIT [extracellular] + H [extracellular] | several | - | - | -
SS0953 | CMP [cytoplasm] + H [cytoplasm] <=> CMP [extracellular] + H [extracellular] | several | - | - | -
SS0954 | CO2 [cytoplasm] <=> CO2 [extracellular] | several | - | - | -
SS0955 | CYTS [extracellular] + H [extracellular] => CYTS [cytoplasm] + H [cytoplasm] | several | - | PICST_75870 or PICST_72073 | -
SS0956 | CYS [cytoplasm] + H [cytoplasm] <=> CYS [extracellular] + H [extracellular] | several | - | PICST_32180 or PICST_68755 or PICST_11039 or PICST_78721 or PICST_37009 or PICST_41966 or PICST_67826 | -
SS0957 | LLCT [cytoplasm] <=> LLCT [extracellular] | several | - | - | -
SS0958 | CYTD [extracellular] + H [extracellular] => CYTD [cytoplasm] + H [cytoplasm] | several | - | PICST_59290 | -
SS0959 | DA [extracellular] + H [extracellular] => DA [cytoplasm] + H [cytoplasm] | several | - | - | -
SS0960 | DANNA [cytoplasm] + H [cytoplasm] <=> DANNA [extracellular] + H [extracellular] | several | - | - | -
SS0961 | DC [extracellular] + H [extracellular] => DC [cytoplasm] + H [cytoplasm] | several | - | - | -
SS0962 | DG [extracellular] + H [extracellular] => DG [cytoplasm] + H [cytoplasm] | several | - | - | -
SS0963 | GLYN [cytoplasm] <=> GLYN [extracellular] | several | - | - | -
SS0964 | DIN [extracellular] + H [extracellular] => DIN [cytoplasm] + H [cytoplasm] | several | - | - | -
SS0965 | DLAC [cytoplasm] + H [cytoplasm] <=> DLAC [extracellular] + H [extracellular] | several | - | - | -
SS0966 | DTMP [cytoplasm] <=> DTMP [extracellular] | several | - | - | -
SS0967 | DTTP [cytoplasm] <=> DTTP [extracellular] | several | - | - | -
SS0968 | DU [extracellular] + H [extracellular] => DU [cytoplasm] + H [cytoplasm] | several | - | - | -
SS0969 | EPST [cytoplasm] <=> EPST [extracellular] | several | - | - | -
SS0970 | ERGOST [cytoplasm] <=> ERGOST [extracellular] | several | - | - | -
SS0971 | ETHAM [cytoplasm] <=> ETHAM [extracellular] | several | - | - | -
SS0972 | ETH [cytoplasm] <=> ETH [extracellular] | several | - | - | -
SS0973 | F6P [extracellular] + 2 PI [cytoplasm] => F6P [cytoplasm] + 2 PI [extracellular] | several | - | - | -
SS0974 | FE2 [extracellular] => FE2 [cytoplasm] | several | - | - | -
SS0875 | FE2 [cytoplasm] => FE2 [mitochondria] | several | - | - | -
SS0876 | FE2 [mitochondria] => FE2 [cytoplasm] | several | - | - | -
SS0975 | FEST [cytoplasm] <=> FEST [extracellular] | several | - | - | -
SS0976 | FOR [cytoplasm] <=> FOR [extracellular] | several | - | - | -
SS0977 | FRMD [cytoplasm] <=> FRMD [extracellular] | several | - | - | -
SS0978 | FRU [extracellular] + H [extracellular] => FRU [cytoplasm] + H [cytoplasm] | several | - | PICST_48420 | -
SS0979 | FUM [extracellular] + H [extracellular] <=> FUM [cytoplasm] + H [cytoplasm] | several | - | - | -
SS0805 | FADH2 [mitochondria] + FUM [cytoplasm] => FAD [mitochondria] + SUCC [cytoplasm] | several | - | PICST_45689 | -
SS0980 | G1P [extracellular] + 2 PI [cytoplasm] => G1P [cytoplasm] + 2 PI [extracellular] | several | - | - | -
SS0981 | G3PC [cytoplasm] <=> G3PC [extracellular] | several | - | - | -
SS0982 | G3PI [cytoplasm] <=> G3PI [extracellular] | several | - | - | -
SS0983 | G6P [extracellular] + 2 PI [cytoplasm] => G6P [cytoplasm] + 2 PI [extracellular] | several | - | - | -
SS0984 | GLAC [extracellular] + H [extracellular] => GLAC [cytoplasm] + H [cytoplasm] | several | - | PICST_57820 or PICST_58479 | -
SS0985 | GA6P [cytoplasm] <=> GA6P [extracellular] | several | - | - | -
SS0986 | GLAL [cytoplasm] <=> GLAL [extracellular] | several | - | - | -
SS0987 | GLC [extracellular] => GLC [cytoplasm] | several | - | PICST_53880 or PICST_31830 or PICST_36948 or PICST_27983 or PICST_66414 or PICST_64741 or PICST_55800 or PICST_91253 or PICST_85501 or PICST_11314 or PICST_54022 or PICST_65135 or PICST_29041 or PICST_80517 or PICST_35662 or PICST_58946 or PICST_59900 or PICST_45095 or PICST_31239 | -
SS0988 | GLN [extracellular] + H [extracellular] <=> GLN [cytoplasm] + H [cytoplasm] | several | - | PICST_28779 or PICST_89811 or PICST_32180 or PICST_68755 or PICST_11039 or PICST_78721 or PICST_37009 or PICST_41966 or PICST_67826 or PICST_39044 or PICST_44246 or PICST_51094 or PICST_82860 or PICST_52358 or PICST_28502 | -
SS0989 | GLU [extracellular] + H [extracellular] <=> GLU [cytoplasm] + H [cytoplasm] | several | - | PICST_32180 or PICST_68755 or PICST_11039 or PICST_78721 or PICST_37009 or PICST_41966 or PICST_67826 or PICST_39044 or PICST_44246 or PICST_51094 or PICST_82860 or PICST_52358 or PICST_28502 | -
SS0848 | ASP [mitochondria] + GLU [cytoplasm] => ASP [cytoplasm] + GLU [mitochondria] | several | - | PICST_66704 | -
SS0563 | ASP [cytoplasm] + FAD [mitochondria] => FADH2 [mitochondria] + H [cytoplasm] + IASP [cytoplasm] | several | - | PICST_33517 | -
SS0946 | ASP [cytoplasm] + H [cytoplasm] <=> ASP [extracellular] + H [extracellular] | several | - | PICST_32180 or PICST_68755 or PICST_11039 or PICST_78721 or PICST_37009 or PICST_41966 or PICST_67826 or PICST_39044 or PICST_44246 or PICST_51094 or PICST_82860 or PICST_52358 or PICST_28502 | -
SS0990 | GLX [cytoplasm] <=> GLX [extracellular] | several | - | - | -
SS0991 | GL3P [extracellular] + H [extracellular] => GL3P [cytoplasm] + H [cytoplasm] | several | - | - | -
SS0878 | GL3P [cytoplasm] => GL3P [mitochondria] | several | - | - | -
SS0994 | GLY [extracellular] + H [extracellular] <=> GLY [cytoplasm] + H [cytoplasm] | several | - | PICST_32180 or PICST_68755 or PICST_11039 or PICST_78721 or PICST_37009 or PICST_41966 or PICST_67826 or PICST_39044 or PICST_44246 or PICST_51094 or PICST_82860 or PICST_52358 or PICST_28502 | -
SS0879 | GLY [cytoplasm] + H [cytoplasm] <=> GLY [mitochondria] + H [mitochondria] | several | - | - | -
SS0995 | GMP [extracellular] + H [extracellular] <=> GMP [cytoplasm] + H [cytoplasm] | several | - | - | -
SS0996 | GSN [extracellular] + H [extracellular] => GSN [cytoplasm] + H [cytoplasm] | several | - | - | -
SS0997 | OGT [extracellular] => OGT [cytoplasm] | several | - | - | -
SS0998 | RGT [extracellular] => RGT [cytoplasm] | several | - | - | -
SS0999 | H2O [cytoplasm] <=> H2O [extracellular] | several | - | - | -
SS1002 | HIS [cytoplasm] + H [cytoplasm] <=> HIS [extracellular] + H [extracellular] | several | - | PICST_29107 or PICST_32180 or PICST_68755 or PICST_11039 or PICST_78721 or PICST_37009 or PICST_41966 or PICST_67826 or PICST_52358 or PICST_28502 | -
SS1003 | HSER [cytoplasm] <=> HSER [extracellular] | several | - | - | -
SS1005 | H [extracellular] + INS [extracellular] => H [cytoplasm] + INS [cytoplasm] | several | - | - | -
SS1006 | H [extracellular] + MYOI [extracellular] => H [cytoplasm] + MYOI [cytoplasm] | several | - | PICST_80454 | -
SS1007 | H [extracellular] + K [extracellular] => H [cytoplasm] + K [cytoplasm] | several | - | - | -
SS1008 | H [extracellular] + LACT [extracellular] => H [cytoplasm] + LACT [cytoplasm] | several | - | PICST_38981 or PICST_29297 or PICST_57768 or PICST_30035 | -
SS1009 | LNST [cytoplasm] <=> LNST [extracellular] | several | - | - | -
SS1010 | ATP [cytoplasm] + H2O [cytoplasm] + LCYST [extracellular] => ADP [cytoplasm] + H [cytoplasm] + LCYST [cytoplasm] + PI [cytoplasm] | several | - | - | -
SS1011 | H [cytoplasm] + LEU [cytoplasm] <=> H [extracellular] + LEU [extracellular] | several | - | PICST_32180 or PICST_68755 or PICST_11039 or PICST_78721 or PICST_37009 or PICST_41966 or PICST_67826 or PICST_52358 or PICST_28502 | -
SS1012 | H [cytoplasm] + LLAC [cytoplasm] <=> H [extracellular] + LLAC [extracellular] | several | - | PICST_30177 or PICST_85334 | -
SS1013 | RMN [cytoplasm] <=> RMN [extracellular] | several | - | - | -
SS1014 | H [cytoplasm] + LYS [cytoplasm] <=> H [extracellular] + LYS [extracellular] | several | - | PICST_81292 or PICST_51006 or PICST_32180 or PICST_68755 or PICST_11039 or PICST_78721 or PICST_37009 or PICST_41966 or PICST_67826 or PICST_52358 or PICST_28502 | -
SS1016 | H [extracellular] + MLT [extracellular] => H [cytoplasm] + MLT [cytoplasm] | several | - | PICST_48369 or PICST_47584 or PICST_29639 or PICST_31838 or PICST_32531 | -
SS1017 | H [cytoplasm] + MAN1P [cytoplasm] <=> H [extracellular] + MAN1P [extracellular] | several | - | - | -
SS1018 | H [cytoplasm] + MAN6P [cytoplasm] <=> H [extracellular] + MAN6P [extracellular] | several | - | - | -
SS1019 | MNT [cytoplasm] <=> MNT [extracellular] | several | - | - | -
SS1020 | H [extracellular] + MAN [extracellular] => H [cytoplasm] + MAN [cytoplasm] | several | - | - | -
SS1021 | H [cytoplasm] + MET [cytoplasm] <=> H [extracellular] + MET [extracellular] | several | - | PICST_69488 or PICST_28954 or PICST_45036 or PICST_11329 or PICST_32180 or PICST_68755 or PICST_11039 or PICST_78721 or PICST_37009 or PICST_41966 or PICST_67826 or PICST_52358 or PICST_28502 | -
SS1022 | NICA [cytoplasm] <=> NICA [extracellular] | several | - | PICST_61879 or PICST_43167 or PICST_57264 or PICST_60854 | -
SS1023 | NADP [cytoplasm] <=> NADP [extracellular] | several | - | - | -
SS1024 | NH3 [cytoplasm] <=> NH3 [extracellular] | several | - | PICST_83334 or PICST_88919 or PICST_47780 | -
SS1025 | H [extracellular] + NMN [extracellular] => H [cytoplasm] + NMN [cytoplasm] | several | - | - | -
SS1026 | O2 [cytoplasm] <=> O2 [extracellular] | several | - | - | -
SS1028 | PHAL [cytoplasm] <=> PHAL [extracellular] | several | - | - | -
SS1029 | PAP [cytoplasm] <=> PAP [extracellular] | several | - | - | -
SS1030 | H [cytoplasm] + PHE [cytoplasm] <=> H [extracellular] + PHE [extracellular] | several | - | PICST_32180 or PICST_68755 or PICST_11039 or PICST_78721 or PICST_37009 or PICST_41966 or PICST_67826 or PICST_52358 or PICST_28502 | -
SS1031 | H [cytoplasm] + PI [cytoplasm] <=> H [extracellular] + PI [extracellular] | several | - | PICST_66490 or PICST_86239 or PICST_81069 or PICST_83361 or PICST_82453 | -
SS1032 | H [cytoplasm] + PNTO [cytoplasm] <=> H [extracellular] + PNTO [extracellular] | several | - | PICST_35835 | -
SS1033 | ATP [cytoplasm] + H2O [cytoplasm] + PPI [extracellular] => ADP [cytoplasm] + H [cytoplasm] + PI [cytoplasm] + PPI [cytoplasm] | several | - | - | -
SS1034 | H [extracellular] + PRO [extracellular] <=> H [cytoplasm] + PRO [cytoplasm] | several | - | PICST_57189 or PICST_52197 or PICST_32180 or PICST_68755 or PICST_11039 or PICST_78721 or PICST_37009 or PICST_41966 or PICST_67826 or PICST_52358 or PICST_28502 | -
SS0892 | PRO [cytoplasm] <=> PRO [mitochondria] | several | - | - | -
SS1035 | 3PSER [cytoplasm] + H [cytoplasm] <=> 3PSER [extracellular] + H [extracellular] | several | - | - | -
SS1037 | H [extracellular] + RIBFLAV [extracellular] => H [cytoplasm] + RIBFLAV [cytoplasm] | several | - | - | -
SS0911 | RIBFLAV [cytoplasm] <=> RIBFLAV [mitochondria] | several | - | - | -
SS1038 | RIBOL [cytoplasm] <=> RIBOL [extracellular] | several | - | - | -
SS1039 | H [extracellular] + RIB [extracellular] => H [cytoplasm] + RIB [cytoplasm] | several | - | - | -
SS1040 | SOT [cytoplasm] <=> SOT [extracellular] | several | - | - | -
SS1041 | H [cytoplasm] + SER [cytoplasm] <=> H [extracellular] + SER [extracellular] | several | - | PICST_32180 or PICST_68755 or PICST_11039 or PICST_78721 or PICST_37009 or PICST_41966 or PICST_67826 or PICST_39044 or PICST_44246 or PICST_51094 or PICST_82860 or PICST_52358 or PICST_28502 | -
SS1042 | H2SO3 [cytoplasm] => H2SO3 [extracellular] | several | - | - | -
SS1043 | SLF [extracellular] => SLF [cytoplasm] | several | - | PICST_85698 or PICST_51416 or PICST_32535 or PICST_80830 | -
SS1044 | H [cytoplasm] + SPRMD [extracellular] => H [extracellular] + SPRMD [cytoplasm] | several | - | - | -
SS0034 | H2O [cytoplasm] + Q [mitochondria] + SPRMD [cytoplasm] => ABUTN [cytoplasm] + DAPRP [cytoplasm] + QH2 [mitochondria] | several | - | - | -
SS0905 | ABUTN [cytoplasm] <=> ABUTN [mitochondria] | several | - | - | -
SS0799 | 2 FERI [mitochondria] + 4 H [mitochondria] + QH2 [mitochondria] => 2 FERO [mitochondria] + 4 H [cytoplasm] + Q [mitochondria] | several | - | PICST_39828 and PICST_86147 and PICST_81500 and PICST_78316 and PICST_75355 and PICST_73333 and PICST_77955 and PICST_52082 | -
SS0800 | 4 FERO [mitochondria] + 6 H [mitochondria] + O2 [mitochondria] => 4 FERI [mitochondria] + 2 H2O [mitochondria] + 6 H [cytoplasm] | several | - | PICST_77110 and PICST_67314 and PICST_71543 and PICST_85465 and PICST_88762 and PICST_82299 and PICST_87128 and PICST_70893 and PICST_82827 and PICST_60960 and PICST_84097 and PICST_27915 and PICST_53528 | -
SS0798 | 5 H [mitochondria] + NADH [mitochondria] + Q [mitochondria] => 4 H [cytoplasm] + NAD [mitochondria] + QH2 [mitochondria] | several | - | PICST_44890 and PICST_72822 and PICST_75097 and PICST_76226 and PICST_85822 and PICST_68160 and PICST_74163 and PICST_62206 and PICST_58506 and PICST_75518 and PICST_88630 and PICST_31688 and PICST_76559 and PICST_65836 and PICST_46630 and PICST_84570 and PICST_82538 and PICST_76018 and PICST_71972 and PICST_80821 and PICST_69376 and PICST_90638 and PICST_79236 | -
SS0806 | H [cytoplasm] + NADH [cytoplasm] + Q [mitochondria] => NAD [cytoplasm] + QH2 [mitochondria] | several | - | PICST_58800 | -
SS0809 | H [cytoplasm] + NADPH [cytoplasm] + Q [mitochondria] => NADP [cytoplasm] + QH2 [mitochondria] | several | - | PICST_31957 or PICST_31958 or PICST_43720 or PICST_52325 or PICST_57042 or PICST_89722 or PICST_55621 or PICST_44614 or PICST_44456 or PICST_31316 or PICST_44613 | -
SS0818 | FOR [cytoplasm] + H [cytoplasm] + Q [mitochondria] => CO2 [cytoplasm] + QH2 [mitochondria] | several | - | - | -
SS1045 | H [cytoplasm] + SPRM [extracellular] => H [extracellular] + SPRM [cytoplasm] | several | - | - | -
SS1046 | SOR [cytoplasm] <=> SOR [extracellular] | several | - | - | -
SS1048 | H [extracellular] + SUC [extracellular] => H [cytoplasm] + SUC [cytoplasm] | several | - | - | -
SS1050 | DT [cytoplasm] <=> DT [extracellular] | several | - | - | -
SS1052 | H [extracellular] + THM [extracellular] => H [cytoplasm] + THM [cytoplasm] | several | - | PICST_29465 | -
SS1053 | H [cytoplasm] + THR [cytoplasm] <=> H [extracellular] + THR [extracellular] | several | - | PICST_32180 or PICST_68755 or PICST_11039 or PICST_78721 or PICST_37009 or PICST_41966 or PICST_67826 | -
SS1054 | H [extracellular] + THYM [cytoplasm] <=> H [cytoplasm] + THYM [extracellular] | several | - | - | -
SS1055 | H [extracellular] + TRE [extracellular] => H [cytoplasm] + TRE [cytoplasm] | several | - | - | -
SS1056 | H [cytoplasm] + TRP [cytoplasm] <=> H [extracellular] + TRP [extracellular] | several | - | PICST_32180 or PICST_68755 or PICST_11039 or PICST_78721 or PICST_37009 or PICST_41966 or PICST_67826 or PICST_52358 or PICST_28502 | -
SS1057 | H [cytoplasm] + TYR [cytoplasm] <=> H [extracellular] + TYR [extracellular] | several | - | PICST_32180 or PICST_68755 or PICST_11039 or PICST_78721 or PICST_37009 or PICST_41966 or PICST_67826 or PICST_52358 or PICST_28502 | -
SS1058 | H [cytoplasm] + UMP [cytoplasm] <=> H [extracellular] + UMP [extracellular] | several | - | - | -
SS1059 | H [extracellular] + URA [extracellular] <=> H [cytoplasm] + URA [cytoplasm] | several | - | - | -
SS1060 | URATE [cytoplasm] <=> URATE [extracellular] | several | - | PICST_34046 | -
SS1061 | 2 H [cytoplasm] + UREA [cytoplasm] <=> 2 H [extracellular] + UREA [extracellular] | several | - | PICST_57505 or PICST_29213 or PICST_32520 or PICST_60304 or PICSt_55023 or PICST_52351 or PICST_49064 | -
SS1062 | H [extracellular] + URI [extracellular] => H [cytoplasm] + URI [cytoplasm] | several | - | - | -
SS1063 | H [cytoplasm] + VAL [cytoplasm] <=> H [extracellular] + VAL [extracellular] | several | - | PICST_32180 or PICST_68755 or PICST_11039 or PICST_78721 or PICST_37009 or PICST_41966 or PICST_67826 or PICST_52358 or PICST_28502 | -
SS1064 | XAN [cytoplasm] <=> XAN [extracellular] | several | - | PICST_34046 | -
SS1065 | H [extracellular] + XTSN [extracellular] => H [cytoplasm] + XTSN [cytoplasm] | several | - | - | -
SS1066 | H [cytoplasm] + XYL [cytoplasm] <=> H [extracellular] + XYL [extracellular] | several | - | PICST_16856 or PICST_33078 or PICST_39517 or PICST_33971 or PICST_33008 or PICST_40173 or PICST_39560 or PICST_64741 | -
SS1067 | XOL [cytoplasm] <=> XOL [extracellular] | several | - | - | -
SS1068 | ZYMST [cytoplasm] <=> ZYMST [extracellular] | several | - | - | -
SS1069 | CHITO [extracellular] => CHITO [cytoplasm] | several | - | - | -
SS1070 | CHIT [extracellular] <=> CHIT [cytoplasm] | several | - | - | -
SS1072 | INDETH [cytoplasm] <=> INDETH [extracellular] | several | - | - | -
SS1073 | GLCN [cytoplasm] <=> GLCN [extracellular] | several | - | - | -
SS1074 | H [extracellular] + MALTR [extracellular] => H [cytoplasm] + MALTR [cytoplasm] | several | - | - | -
SS1075 | AGM [cytoplasm] <=> AGM [extracellular] | several | - | - | -
SS1076 | H [cytoplasm] + PTRSC [extracellular] => H [extracellular] + PTRSC [cytoplasm] | several | - | - | -
SS1077 | XYLAN [extracellular] => XYLAN [cytoplasm] | several | - | - | -
SS1078 | NAG [extracellular] <=> NAG [cytoplasm] | several | - | PICST_44590 | -
SS1079 | OAA [cytoplasm] <=> OAA [extracellular] | several | - | - | -
SS1081 | C60COA [cytoplasm] <=> C60COA [extracellular] | several | - | - | -
SS0812 | ATP [cytoplasm] + H2O [cytoplasm] + H [cytoplasm] + NA [extracellular] => ADP [cytoplasm] + H [extracellular] + NA [cytoplasm] + PI [cytoplasm] | several | - | PICST_60178 | -
SS0813 | ATP [cytoplasm] + H2O [cytoplasm] + K [extracellular] + NA [cytoplasm] => ADP [cytoplasm] + K [cytoplasm] + NA [extracellular] + PI [cytoplasm] | several | - | PICST_60178 | -
SS0894 | H [cytoplasm] + PYR [cytoplasm] <=> H [mitochondria] + PYR [mitochondria] | several | - | - | -
SS0913 | ACAR [cytoplasm] => ACAR [mitochondria] | several | - | - | -
SS0914 | ACAR [mitochondria] + CAR [cytoplasm] => ACAR [cytoplasm] + CAR [mitochondria] | several | - | PICST_32017 or PICST_44274 or PICST_84609 or PICST_34398 | -
SS0915 | CAR [mitochondria] => CAR [cytoplasm] | several | - | - | -
SS0992 | GL [cytoplasm] <=> GL [extracellular] | several | - | - | -
SS0993 | GL [extracellular] + H [extracellular] => GL [cytoplasm] + H [cytoplasm] | several | - | PICST_66725 | -
SS1036 | H [extracellular] + PYR [extracellular] => H [cytoplasm] + PYR [cytoplasm] | several | - | - | -
SS1071 | PYR [cytoplasm] => PYR [extracellular] | several | - | - | -

Genes: PICST_33517, PICST_44890, PICST_72822, PICST_75097, PICST_76226, PICST_85822, PICST_68160, PICST_74163, PICST_62206, PICST_58506, PICST_75518, PICST_88630, PICST_31688, PICST_76559, PICST_65836, PICST_46630, PICST_84570, PICST_82538, PICST_76018, PICST_71972, PICST_80821, PICST_69376, PICST_90638, PICST_79236, PICST_39828, PICST_86147, PICST_81500, PICST_78316, PICST_75355, PICST_73333, PICST_77955, PICST_52082, PICST_77110, PICST_67314, PICST_71543, PICST_85465, PICST_88762, PICST_82299, PICST_87128, PICST_70893, PICST_82827, PICST_60960, PICST_84097, PICST_27915, PICST_53528, PICST_69779, PICST_77492, PICST_91482, PICST_86570, PICST_81978, PICST_78422, PICST_79036, PICST_30875, PICST_32314, PICST_81568, PICST_65041, PICST_71868, PICST_35827, PICST_58102, PICST_75615, PICST_48891, PICST_60924, PICST_69588, PICST_87235, PICST_86847, PICST_52299, PICST_67737, PICST_80851, PICST_61950, PICST_66160, PICST_87366, PICST_45689, PICST_58800, PICST_31957, PICST_31958, PICST_43720, PICST_52325, PICST_57042, PICST_89722, PICST_55621, PICST_44614, PICST_44456, PICST_31316, PICST_44613, PICST_60178, PICST_29031, PICST_66704, PICST_45104, PICST_85436, PICST_54260, PICST_31296, PICST_83067, PICST_78946, PICST_41834, PICST_35397, PICST_39433, PICST_60344, PICST_57133, PICST_47526, PICST_32017, PICST_44274, PICST_84609, PICST_34398, PICST_39042, PICST_64090, PICST_31420, PICST_31020, PICST_76929, PICST_33930, PICST_62778, PICST_34542, PICST_34027, PICST_29740, PICST_65827, PICST_31639, PICST_31034, PICST_48474, PICST_30685, PICST_42384, PICST_72069, PICST_33169, PICST_46242, PICST_33997, PICST_87108, PICST_32180, PICST_68755, PICST_11039, PICST_78721, PICST_37009, PICST_41966, PICST_67826, PICST_39044, PICST_44246, PICST_51094, PICST_82860, PICST_52358, PICST_28502, PICST_84246, PICST_30939, PICST_52466, PICST_36233, PICST_66905, PICST_70645, PICST_41725, PICST_41155, PICST_75870, PICST_72073, PICST_59290, PICST_48420, PICST_57820, PICST_58479, PICST_53880, PICST_31830, PICST_36948, PICST_27983, PICST_66414, PICST_64741, PICST_55800, PICST_91253, PICST_85501, PICST_11314, PICST_54022, PICST_65135, PICST_29041, PICST_80517, PICST_35662, PICST_58946, PICST_59900, PICST_45095, PICST_31239, PICST_28779, PICST_89811, PICST_66725, PICST_29107, PICST_80454, PICST_38981, PICST_29297, PICST_57768, PICST_30035, PICST_30177, PICST_85334, PICST_81292, PICST_51006, PICST_48369, PICST_47584, PICST_29639, PICST_31838, PICST_32531, PICST_69488, PICST_28954, PICST_45036, PICST_11329, PICST_61879, PICST_43167, PICST_57264, PICST_60854, PICST_83334, PICST_88919, PICST_47780, PICST_66490, PICST_86239, PICST_81069, PICST_83361, PICST_82453, PICST_35835, PICST_57189, PICST_52197, PICST_85698, PICST_51416, PICST_32535, PICST_80830, PICST_29465, PICST_34046, PICST_57505, PICST_29213, PICST_32520, PICST_60304, PICSt_55023, PICST_52351, PICST_49064, PICST_16856, PICST_33078, PICST_39517, PICST_33971, PICST_33008, PICST_40173, PICST_39560, PICST_44590